Curated chemical-gene interactions, Comparative Toxicogenomics Database (part 7 of 13)
Organism: Mus musculus

- [the compound co-treated with Dietary Fats] results in increased expression of OPN4 mRNA (PMID 33484791)
- Diethylhexyl Phthalate affects the reaction [[the compound co-treated with Dietary Fats] results in increased expression of ORM2 mRNA] (PMID 33484791)
- Diethylhexyl Phthalate inhibits the reaction [[the compound co-treated with Dietary Fats] results in increased expression of ORM2 mRNA] (PMID 33484791)
- [the compound co-treated with Dietary Fats] results in increased expression of ORM2 mRNA (PMID 33484791)
- [the compound co-treated with Dietary Fats co-treated with Diethylhexyl Phthalate] results in increased expression of PABPC1L mRNA (PMID 33484791)
- [the compound co-treated with Dietary Fats] results in increased expression of PAK1 mRNA (PMID 29127188)
- PARG gene mutant form results in increased susceptibility to the compound (PMID 15282315)
- N-(oxo-5,6-dihydrophenanthridin-2-yl)-N,N-dimethylacetamide hydrochloride inhibits the reaction [the compound results in increased activity of PARP1 protein] (PMID 27288104)
- scutellarin inhibits the reaction [[the compound co-treated with Dietary Fats] results in increased expression of PARP1 mRNA] (PMID 34610774)
- SIRT1 protein inhibits the reaction [the compound promotes the reaction [RELA protein binds to PARP1 protein]] (PMID 28478229)
- [the compound co-treated with Dietary Fats] results in increased expression of PARP1 mRNA (PMID 34610774)
- the compound promotes the reaction [RELA protein binds to PARP1 protein] (PMID 28478229)
- Diethylhexyl Phthalate promotes the reaction [[the compound co-treated with Dietary Fats co-treated with Dietary Sugars] results in decreased expression of PAX8 mRNA] (PMID 32303808)
- [the compound co-treated with Dietary Fats co-treated with Dietary Sugars] results in decreased expression of PAX8 mRNA (PMID 32303808)
- [1-Deoxynojirimycin co-treated with Polysaccharides] inhibits the reaction [[Dietary Fats co-treated with the compound] results in increased expression of PCK1 protein] (PMID 25446853)
- Acrylamide inhibits the reaction [the compound results in increased expression of PCK1 mRNA] (PMID 34896238)
- [Dietary Fats co-treated with the compound] results in increased expression of PCK1 protein (PMID 25446853)
- Sodium Selenite promotes the reaction [[the compound co-treated with Dietary Fats] results in increased expression of PCK1 mRNA] (PMID 26522834)
- [the compound co-treated with Dietary Fats] results in increased expression of PCK1 mRNA (PMID 26522834)
- [the compound co-treated with Dextran Sulfate] results in increased expression of PCNA protein (PMID 34964214)
- [1-Deoxynojirimycin co-treated with Polysaccharides] inhibits the reaction [[Dietary Fats co-treated with the compound] results in increased expression of PCX protein] (PMID 25446853)
- [Dietary Fats co-treated with the compound] results in increased expression of PCX protein (PMID 25446853)
- [the compound co-treated with Dietary Fats co-treated with Diethylhexyl Phthalate] results in increased expression of PDE6C mRNA (PMID 33484791)
- Diethylhexyl Phthalate inhibits the reaction [[the compound co-treated with Dietary Fats] results in decreased expression of PDGFRL mRNA] (PMID 33484791)
- [the compound co-treated with Dietary Fats] results in decreased expression of PDGFRL mRNA (PMID 33484791)
- [the compound co-treated with Diethylhexyl Phthalate] results in decreased expression of PDIA2 mRNA (PMID 31606821)
- [1-Deoxynojirimycin co-treated with Polysaccharides] inhibits the reaction [[Dietary Fats co-treated with the compound] results in increased expression of PDK1 mRNA] (PMID 25446853)
- [Dietary Fats co-treated with the compound] results in increased expression of PDK1 mRNA (PMID 25446853)
- [Dietary Fats co-treated with the compound] results in decreased expression of PDX1 mRNA (PMID 33359794)
- [Dietary Fats co-treated with the compound] results in decreased expression of PDX1 protein (PMID 33359794)
- ginsenoside Rh4 inhibits the reaction [[Dietary Fats co-treated with the compound] results in decreased expression of PDX1 mRNA] (PMID 33359794)
- ginsenoside Rh4 inhibits the reaction [[Dietary Fats co-treated with the compound] results in decreased expression of PDX1 protein] (PMID 33359794)
- octylphenol inhibits the reaction [the compound results in decreased expression of PDX1 mRNA] (PMID 24781736)
- [Dietary Fats co-treated with the compound] results in increased expression of PECAM1 protein (PMID 27097221)
- Rosuvastatin Calcium inhibits the reaction [[Dietary Fats co-treated with the compound] results in increased expression of PECAM1 protein] (PMID 27097221)
- sarpogrelate inhibits the reaction [[Dietary Fats co-treated with the compound] results in increased expression of PECAM1 protein] (PMID 27097221)
- [1-Deoxynojirimycin co-treated with Polysaccharides] inhibits the reaction [[Dietary Fats co-treated with the compound] results in decreased expression of PFKP protein] (PMID 25446853)
- [Dietary Fats co-treated with the compound] results in decreased expression of PFKP protein (PMID 25446853)
- [the compound co-treated with Dietary Fats co-treated with Diethylhexyl Phthalate] results in decreased expression of PHACTR3 mRNA (PMID 33484791)
- [the compound co-treated with Diethylhexyl Phthalate] results in decreased expression of PHGDH mRNA (PMID 31606821)
- Dibutyl Phthalate promotes the reaction [[the compound co-treated with Dietary Fats] results in decreased expression of PIK3CB protein] (PMID 29526571)
- L 783281 inhibits the reaction [Dibutyl Phthalate promotes the reaction [[the compound co-treated with Dietary Fats] results in decreased expression of PIK3CB protein]] (PMID 29526571)
- L 783281 inhibits the reaction [[the compound co-treated with Dietary Fats] results in decreased expression of PIK3CB protein] (PMID 29526571)
- [the compound co-treated with Dietary Fats] results in decreased expression of PIK3CB protein (PMID 29526571)
- Diethylhexyl Phthalate promotes the reaction [[the compound co-treated with Dietary Fats] results in decreased phosphorylation of PIK3R1 protein] (PMID 33484791)
- [the compound co-treated with Dietary Fats] results in decreased phosphorylation of PIK3R1 protein (PMID 33484791)
- [Dietary Fats co-treated with the compound] results in increased expression of PINK1 mRNA (PMID 33812996)
- [the compound co-treated with Diethylhexyl Phthalate] results in decreased expression of PITX3 mRNA (PMID 31606821)
- [1-Deoxynojirimycin co-treated with Polysaccharides] inhibits the reaction [[Dietary Fats co-treated with the compound] results in decreased expression of PKLR protein] (PMID 25446853)
- [Dietary Fats co-treated with the compound] results in decreased expression of PKLR protein (PMID 25446853)
- Sodium Selenite promotes the reaction [[the compound co-treated with Dietary Fats] results in decreased expression of PKLR mRNA] (PMID 26522834)
- [the compound co-treated with Dietary Fats] results in decreased expression of PKLR mRNA (PMID 26522834)
- [the compound co-treated with Diethylhexyl Phthalate] results in decreased expression of PLA2G1B mRNA (PMID 31606821)
- [the compound co-treated with Dietary Fats] results in increased expression of PLA2G7 mRNA (PMID 29127188)
- [the compound co-treated with Dietary Fats] results in increased expression of PLAUR mRNA (PMID 29127188)
- [the compound co-treated with Dietary Fats co-treated with Diethylhexyl Phthalate] results in decreased expression of PLCH1 mRNA (PMID 33484791)
- [the compound co-treated with Diethylhexyl Phthalate] results in decreased expression of PLCH1 mRNA (PMID 31606821)
- [the compound co-treated with Diethylhexyl Phthalate] results in decreased expression of PLCH2 mRNA (PMID 31606821)
- [the compound co-treated with Diethylhexyl Phthalate] results in decreased expression of PNLIP mRNA (PMID 31606821)
- [the compound co-treated with Diethylhexyl Phthalate] results in decreased expression of PNLIPRP1 mRNA (PMID 31606821)
- [the compound co-treated with Diethylhexyl Phthalate] results in decreased expression of PNLIPRP2 mRNA (PMID 31606821)
- Acrylamide inhibits the reaction [the compound results in increased expression of PPARA mRNA] (PMID 34896238)
- [Dietary Fats co-treated with the compound] results in decreased expression of PPARA mRNA (PMID 29988851)
- [Dietary Fats co-treated with the compound] results in decreased expression of PPARA protein (PMID 30129056)
- Glucagon analog inhibits the reaction [[Dietary Fats co-treated with the compound] results in decreased expression of PPARA mRNA] (PMID 29988851)
- Metformin inhibits the reaction [the compound results in decreased expression of PPARA mRNA] (PMID 23927877)
- naringenin inhibits the reaction [[the compound co-treated with Dietary Fats co-treated with Carboxymethylcellulose Sodium] results in decreased expression of PPARA protein] (PMID 31063766)
- [nuciferine co-treated with Dietary Fats co-treated with the compound] results in decreased expression of PPARA mRNA (PMID 30129056)
- nuciferine inhibits the reaction [[Dietary Fats co-treated with the compound] results in decreased expression of PPARA protein] (PMID 30129056)
- PPARA protein affects the susceptibility to the compound (PMID 16306367)
- puerarin inhibits the reaction [the compound results in decreased expression of PPARA mRNA] (PMID 23927877)
- [the compound co-treated with Dietary Fats co-treated with Carboxymethylcellulose Sodium] results in decreased expression of PPARA protein (PMID 31063766)
- [the compound co-treated with Dietary Fats] results in decreased expression of PPARA mRNA (PMID 39265716)
- TERT protein inhibits the reaction [[the compound co-treated with Dietary Fats] results in decreased expression of PPARA mRNA] (PMID 39265716)
- naringenin inhibits the reaction [[the compound co-treated with Dietary Fats co-treated with Carboxymethylcellulose Sodium] results in decreased expression of PPARB protein] (PMID 31063766)
- [the compound co-treated with Dietary Fats co-treated with Carboxymethylcellulose Sodium] results in decreased expression of PPARB protein (PMID 31063766)
- [Dietary Fats co-treated with the compound] results in decreased expression of PPARG mRNA (PMID 33359794)
- [Dietary Fats co-treated with the compound] results in increased expression of PPARG mRNA (PMID 27769711)
- esculetin inhibits the reaction [[Dietary Fats co-treated with the compound] results in increased expression of PPARG mRNA] (PMID 27769711)
- ginsenoside Rh4 inhibits the reaction [[Dietary Fats co-treated with the compound] results in decreased expression of PPARG mRNA] (PMID 33359794)
- naringenin inhibits the reaction [[the compound co-treated with Dietary Fats co-treated with Carboxymethylcellulose Sodium] results in decreased expression of PPARG protein] (PMID 31063766)
- [the compound co-treated with Dietary Fats co-treated with Carboxymethylcellulose Sodium] results in decreased expression of PPARG protein (PMID 31063766)
- [the compound co-treated with Dietary Fats co-treated with Diethylhexyl Phthalate] results in decreased expression of PPARG protein (PMID 33484791)
- [the compound co-treated with Dietary Fats] results in decreased expression of PPARG mRNA (PMID 39265716)
- [the compound co-treated with Dietary Fats] results in decreased expression of PPARG protein (PMID 33484791)
- Telmisartan inhibits the reaction [the compound results in decreased expression of PPARG protein] (PMID 21381899)
- TERT protein inhibits the reaction [[the compound co-treated with Dietary Fats] results in decreased expression of PPARG mRNA] (PMID 39265716)
- [Dietary Fats co-treated with the compound] results in decreased expression of PPARGC1A mRNA (PMID 30129056, 33812996)
- [Dietary Fats co-treated with the compound] results in decreased expression of PPARGC1A protein (PMID 30129056)
- Metformin inhibits the reaction [[the compound co-treated with Dietary Fats] results in decreased expression of PPARGC1A protein] (PMID 37337224)
- nuciferine inhibits the reaction [[Dietary Fats co-treated with the compound] results in decreased expression of PPARGC1A mRNA] (PMID 30129056)
- nuciferine inhibits the reaction [[Dietary Fats co-treated with the compound] results in decreased expression of PPARGC1A protein] (PMID 30129056)
- Sodium Selenite promotes the reaction [[the compound co-treated with Dietary Fats] results in increased expression of PPARGC1A mRNA] (PMID 26522834)
- [the compound co-treated with Dietary Fats] results in decreased expression of PPARGC1A mRNA (PMID 37337224, 39265716)
- [the compound co-treated with Dietary Fats] results in decreased expression of PPARGC1A protein (PMID 37337224, 39265716)
- [the compound co-treated with Dietary Fats] results in increased expression of PPARGC1A mRNA (PMID 26522834)
- Telmisartan inhibits the reaction [the compound results in decreased expression of PPARGC1A protein] (PMID 21381899)
- TERT protein affects the reaction [[the compound co-treated with Dietary Fats] results in decreased expression of PPARGC1A protein] (PMID 39265716)
- TERT protein inhibits the reaction [[the compound co-treated with Dietary Fats] results in decreased expression of PPARGC1A mRNA] (PMID 39265716)
- tianhuang inhibits the reaction [[the compound co-treated with Dietary Fats] results in decreased expression of PPARGC1A mRNA] (PMID 37337224)
- tianhuang inhibits the reaction [[the compound co-treated with Dietary Fats] results in decreased expression of PPARGC1A protein] (PMID 37337224)
- Diethylhexyl Phthalate inhibits the reaction [[the compound co-treated with Dietary Fats] results in increased expression of PPFIA3 mRNA] (PMID 33484791)
- [the compound co-treated with Dietary Fats] results in increased expression of PPFIA3 mRNA (PMID 33484791)
- 5-Methoxypsoralen inhibits the reaction [the compound results in decreased expression of PPP2CA protein modified form] (PMID 34428446)
- Folic Acid deficiency promotes the reaction [the compound results in decreased methylation of PPP2CA protein] (PMID 28422052)
- Folic Acid inhibits the reaction [the compound results in decreased methylation of PPP2CA protein] (PMID 28422052)
- Tadalafil inhibits the reaction [the compound results in decreased expression of PPP2CA protein modified form] (PMID 34428446)
- [the compound co-treated with Dietary Fats co-treated with Diethylhexyl Phthalate] results in increased expression of PPY mRNA (PMID 33484791)
- [the compound co-treated with Diethylhexyl Phthalate] results in decreased expression of PPY mRNA (PMID 31606821)
- [Dietary Fats co-treated with the compound] results in decreased expression of PRDX4 mRNA (PMID 33359794)
- ginsenoside Rh4 inhibits the reaction [[Dietary Fats co-treated with the compound] results in decreased expression of PRDX4 mRNA] (PMID 33359794)
- Metformin inhibits the reaction [[the compound co-treated with Dietary Fats] results in decreased expression of and results in decreased phosphorylation of PRKAA1 protein] (PMID 37337224)
- Metformin inhibits the reaction [[the compound co-treated with Dietary Fats] results in decreased expression of PRKAA1 mRNA] (PMID 37337224)
- [the compound co-treated with Dietary Fats] results in decreased expression of and results in decreased phosphorylation of PRKAA1 protein (PMID 37337224)
- [the compound co-treated with Dietary Fats] results in decreased expression of PRKAA1 mRNA (PMID 37337224)
- tianhuang inhibits the reaction [[the compound co-treated with Dietary Fats] results in decreased expression of and results in decreased phosphorylation of PRKAA1 protein] (PMID 37337224)
- tianhuang inhibits the reaction [[the compound co-treated with Dietary Fats] results in decreased expression of PRKAA1 mRNA] (PMID 37337224)
- Metformin inhibits the reaction [[the compound co-treated with Dietary Fats] results in decreased expression of PRKAA2 mRNA] (PMID 37337224)
- [the compound co-treated with Dietary Fats] results in decreased expression of PRKAA2 mRNA (PMID 37337224)
- tianhuang inhibits the reaction [[the compound co-treated with Dietary Fats] results in decreased expression of PRKAA2 mRNA] (PMID 37337224)
- Diethylhexyl Phthalate promotes the reaction [[the compound co-treated with Dietary Fats co-treated with Dietary Sugars] results in decreased phosphorylation of PRKACA protein] (PMID 32303808)
- [the compound co-treated with Dietary Fats co-treated with Dietary Sugars] results in decreased phosphorylation of PRKACA protein (PMID 32303808)
- 5-Methoxypsoralen inhibits the reaction [the compound results in decreased expression of PRKG1 protein] (PMID 34428446)
- Tadalafil inhibits the reaction [the compound results in decreased expression of PRKG1 protein] (PMID 34428446)
- [the compound co-treated with Dietary Fats] results in decreased expression of PROK1 mRNA (PMID 29127188)
- Diethylhexyl Phthalate inhibits the reaction [[the compound co-treated with Dietary Fats] results in increased expression of PROK2 mRNA] (PMID 33484791)
- [the compound co-treated with Dietary Fats] results in increased expression of PROK2 mRNA (PMID 33484791)
- Diethylhexyl Phthalate inhibits the reaction [[the compound co-treated with Dietary Fats] results in increased expression of PRSS1 mRNA] (PMID 33484791)
- [the compound co-treated with Dietary Fats] results in increased expression of PRSS1 mRNA (PMID 33484791)
- [the compound co-treated with Diethylhexyl Phthalate] results in decreased expression of PRSS1 mRNA (PMID 31606821)
- [the compound co-treated with Diethylhexyl Phthalate] results in decreased expression of PRSS2 mRNA (PMID 31606821)
- Diethylhexyl Phthalate inhibits the reaction [[the compound co-treated with Dietary Fats] results in increased expression of PRTN3 mRNA] (PMID 33484791)
- [the compound co-treated with Dietary Fats] results in increased expression of PRTN3 mRNA (PMID 33484791)
- [the compound co-treated with Dietary Fats co-treated with Diethylhexyl Phthalate] results in increased expression of PSD2 mRNA (PMID 33484791)
- [the compound co-treated with Dietary Fats] results in increased expression of PSRC1 mRNA (PMID 29127188)
- [the compound co-treated with Diethylhexyl Phthalate] results in decreased expression of PTF1A mRNA (PMID 31606821)
- Acrylamide promotes the reaction [the compound results in increased expression of PTGS2 protein] (PMID 34896238)
- asiatic acid inhibits the reaction [the compound results in increased activity of PTGS2 protein] (PMID 30802477)
- asiatic acid promotes the reaction [Carnosine inhibits the reaction [the compound results in increased activity of PTGS2 protein]] (PMID 30802477)
- Carnosine inhibits the reaction [the compound results in increased activity of PTGS2 protein] (PMID 30802477)
- Carnosine promotes the reaction [asiatic acid inhibits the reaction [the compound results in increased activity of PTGS2 protein]] (PMID 30802477)
- Resveratrol inhibits the reaction [the compound results in increased expression of PTPN1 protein] (PMID 25808216)
- [the compound co-treated with Diethylhexyl Phthalate] results in decreased expression of PTPRN2 mRNA (PMID 31606821)
- [the compound co-treated with Dextran Sulfate] results in increased expression of PYCARD protein (PMID 34964214)
- [the compound co-treated with sodium arsenite] results in increased expression of PYCARD protein (PMID 39675543)
- [the compound co-treated with Diethylhexyl Phthalate] results in decreased expression of PYCR1 mRNA (PMID 31606821)
- [the compound co-treated with Dietary Fats co-treated with Diethylhexyl Phthalate] results in increased expression of PYY mRNA (PMID 33484791)
- [the compound co-treated with Diethylhexyl Phthalate] results in decreased expression of PYY mRNA (PMID 31606821)
- [the compound co-treated with Diethylhexyl Phthalate] results in decreased expression of RAB3B mRNA (PMID 31606821)
- Atorvastatin inhibits the reaction [the compound results in increased activity of and results in increased localization of RAC1 protein] (PMID 17279352)
- the compound results in increased activity of and results in increased localization of RAC1 protein (PMID 17279352)
- [the compound co-treated with Diethylhexyl Phthalate] results in decreased expression of RAP1GAP2 mRNA (PMID 31606821)
- [the compound co-treated with Dietary Fats co-treated with Diethylhexyl Phthalate] results in increased expression of RBPJL mRNA (PMID 33484791)
- [the compound co-treated with Diethylhexyl Phthalate] results in decreased expression of RBPJL mRNA (PMID 31606821)
- [the compound co-treated with Diethylhexyl Phthalate] results in decreased expression of REG3B mRNA (PMID 31606821)
- 2,5-dihydroxybenzoic acid inhibits the reaction [[the compound co-treated with Niacinamide] results in increased phosphorylation of RELA protein] (PMID 37120126)
- 5-Methoxypsoralen inhibits the reaction [the compound results in increased expression of RELA protein modified form] (PMID 34428446)
- AICA ribonucleotide inhibits the reaction [the compound results in increased phosphorylation of and results in increased activity of RELA protein] (PMID 22058332)
- asiatic acid inhibits the reaction [the compound results in increased expression of RELA protein] (PMID 30802477)
- bergenin inhibits the reaction [[the compound co-treated with Dietary Fats] results in increased expression of RELA mRNA] (PMID 37482253)
- bergenin inhibits the reaction [[the compound co-treated with Dietary Fats] results in increased expression of RELA protein] (PMID 37482253)
- Carnosine inhibits the reaction [the compound results in increased expression of RELA protein] (PMID 30802477)
- Carnosine promotes the reaction [asiatic acid inhibits the reaction [the compound results in increased expression of RELA protein]] (PMID 30802477)
- Metformin inhibits the reaction [[the compound co-treated with Niacinamide] results in increased phosphorylation of RELA protein] (PMID 37120126)
- montelukast inhibits the reaction [the compound results in increased expression of and affects the localization of RELA protein] (PMID 27702591)
- Resveratrol inhibits the reaction [the compound results in increased phosphorylation of and results in increased activity of RELA protein] (PMID 22058332)
- scutellarin inhibits the reaction [[the compound co-treated with Dietary Fats] results in increased expression of RELA protein] (PMID 34610774)
- [the compound co-treated with Dextran Sulfate] results in increased phosphorylation of RELA protein (PMID 34964214)
- [the compound co-treated with Dietary Fats] results in increased expression of RELA mRNA (PMID 37482253)
- [the compound co-treated with Dietary Fats] results in increased expression of RELA protein (PMID 34610774, 37482253)
- [the compound co-treated with Niacinamide] results in increased phosphorylation of RELA protein (PMID 37120126)
- the compound results in increased expression of and affects the localization of RELA protein (PMID 27702591)
- the compound results in increased phosphorylation of and results in increased activity of RELA protein (PMID 22058332)
- Tadalafil inhibits the reaction [the compound results in increased expression of RELA protein modified form] (PMID 34428446)
- [the compound co-treated with Diethylhexyl Phthalate] results in decreased expression of RNASE1 mRNA (PMID 31606821)
- [the compound co-treated with Diethylhexyl Phthalate] results in increased expression of RPL26 mRNA (PMID 31606821)
- Diethylhexyl Phthalate inhibits the reaction [[the compound co-treated with Dietary Fats] results in decreased expression of RWDD2A mRNA] (PMID 33484791)
- [the compound co-treated with Dietary Fats] results in decreased expression of RWDD2A mRNA (PMID 33484791)
- [octylphenol co-treated with the compound] results in increased expression of RYR2 mRNA (PMID 29935216)
- manganese(III)-tetrakis(4-benzoic acid)porphyrin inhibits the reaction [the compound results in increased expression of S100A8 mRNA] (PMID 19833897)
- [the compound co-treated with Dietary Fats] results in increased expression of S100A8 mRNA (PMID 29127188)
- Diethylhexyl Phthalate inhibits the reaction [[the compound co-treated with Dietary Fats] results in increased expression of SAA1 mRNA] (PMID 33484791)
- [the compound co-treated with Dietary Fats] results in increased expression of SAA1 mRNA (PMID 33484791)
- Diethylhexyl Phthalate inhibits the reaction [[the compound co-treated with Dietary Fats] results in increased expression of SAA2 mRNA] (PMID 33484791)
- [the compound co-treated with Dietary Fats] results in increased expression of SAA2 mRNA (PMID 33484791)
- Diethylhexyl Phthalate inhibits the reaction [[the compound co-treated with Dietary Fats] results in increased expression of SAA3 mRNA] (PMID 33484791)
- [the compound co-treated with Dietary Fats] results in increased expression of SAA3 mRNA (PMID 33484791)
- Diethylhexyl Phthalate inhibits the reaction [[the compound co-treated with Dietary Fats] results in increased expression of SCARA5 mRNA] (PMID 33484791)
- [the compound co-treated with Dietary Fats] results in increased expression of SCARA5 mRNA (PMID 33484791)
- Acrylamide inhibits the reaction [the compound results in increased expression of SCD1 mRNA] (PMID 34896238)
- [Dietary Fats co-treated with the compound] results in increased expression of SCD1 mRNA (PMID 29988851)
- Glucagon analog inhibits the reaction [[Dietary Fats co-treated with the compound] results in increased expression of SCD1 mRNA] (PMID 29988851)
- [the compound co-treated with Dietary Fats] results in decreased expression of SCD1 mRNA (PMID 29127188)
- [the compound co-treated with Diethylhexyl Phthalate] results in decreased expression of SCG2 mRNA (PMID 31606821)
- Metformin inhibits the reaction [[the compound co-treated with Dietary Fats] results in decreased expression of SDHB mRNA] (PMID 37337224)
- [the compound co-treated with Dietary Fats] results in decreased expression of SDHB mRNA (PMID 37337224)
- tianhuang inhibits the reaction [[the compound co-treated with Dietary Fats] results in decreased expression of SDHB mRNA] (PMID 37337224)
- Sodium Selenite promotes the reaction [[the compound co-treated with Dietary Fats] results in increased expression of SELENOP mRNA] (PMID 26522834)
- [the compound co-treated with Dietary Fats] results in increased expression of SELENOP mRNA (PMID 26522834)
- [the compound co-treated with Diethylhexyl Phthalate] results in decreased expression of SERPINA16 mRNA (PMID 31606821)
- [the compound co-treated with Dietary Fats co-treated with Diethylhexyl Phthalate] results in decreased expression of SERPINA4-PS1 mRNA (PMID 33484791)
- SIRT1 protein inhibits the reaction [the compound results in increased expression of SERPINE1] (PMID 22744176)
- SIRT1 protein inhibits the reaction [the compound results in increased expression of SERPINE1 mRNA] (PMID 21778425)
- sulforaphane inhibits the reaction [the compound results in increased expression of SERPINE1 protein] (PMID 24967692)
- [Dietary Fats co-treated with the compound] results in increased expression of SERPINE2 protein (PMID 27097221)
- Rosuvastatin Calcium inhibits the reaction [[Dietary Fats co-treated with the compound] results in increased expression of SERPINE2 protein] (PMID 27097221)
- sarpogrelate inhibits the reaction [[Dietary Fats co-treated with the compound] results in increased expression of SERPINE2 protein] (PMID 27097221)
- [the compound co-treated with Diethylhexyl Phthalate] results in decreased expression of SERPINI2 mRNA (PMID 31606821)
- Diethylhexyl Phthalate inhibits the reaction [the compound results in increased expression of SHC1 protein] (PMID 31606821)
- Diethylhexyl Phthalate promotes the reaction [the compound results in decreased phosphorylation of SHC1 protein] (PMID 31606821)
- SIRT1 protein inhibits the reaction [the compound results in increased expression of SHC1 mRNA] (PMID 21778425)
- SIRT1 protein inhibits the reaction [the compound results in increased expression of SHC1 protein] (PMID 21778425)
- [the compound co-treated with Diethylhexyl Phthalate] results in increased expression of SHC2 mRNA (PMID 31606821)
- [the compound co-treated with Diethylhexyl Phthalate] results in decreased expression of SIGLECG mRNA (PMID 31606821)
- AICA ribonucleotide inhibits the reaction [the compound results in decreased activity of SIRT1 protein] (PMID 22058332)
- [Dietary Fats co-treated with the compound] results in decreased expression of SIRT1 mRNA (PMID 33812996)
- Metformin inhibits the reaction [[the compound co-treated with Dietary Fats] results in decreased expression of SIRT1 protein] (PMID 37337224)
- Plant Extracts inhibits the reaction [the compound results in decreased expression of SIRT1 protein] (PMID 23859249)
- Resveratrol inhibits the reaction [the compound results in decreased activity of SIRT1 protein] (PMID 22058332)
- Resveratrol inhibits the reaction [the compound results in decreased expression of SIRT1 protein] (PMID 24889822, 39719253)
- SIRT1 protein inhibits the reaction [the compound results in decreased expression of SOD2] (PMID 22744176)
- SIRT1 protein inhibits the reaction [the compound results in decreased expression of SOD2 protein] (PMID 21778425)
- SIRT1 protein inhibits the reaction [the compound results in increased expression of TRP53] (PMID 22744176)
- SIRT1 protein promotes the reaction [Resveratrol inhibits the reaction [the compound results in decreased expression of SIRT1 protein]] (PMID 39719253)
- SIRT1 protein promotes the reaction [Resveratrol inhibits the reaction [the compound results in decreased expression of SLC7A11 protein]] (PMID 39719253)
- SIRT1 protein promotes the reaction [Resveratrol inhibits the reaction [the compound results in increased expression of TNF protein]] (PMID 39719253)
- SIRT1 protein promotes the reaction [Resveratrol inhibits the reaction [the compound results in increased expression of VEGFA protein]] (PMID 39719253)
- [the compound co-treated with Dietary Fats] results in decreased expression of SIRT1 mRNA (PMID 37337224)

Compound: Streptozocin (MeSH D013311)
